Pentose phosphate pathway in Acinetobacter baumannii (strain SDF)

Class: Carbohydrate degradation

Sub-pathway: D-ribose 5-phosphate from D-ribulose 5-phosphate (non-oxidative stage)
Step 1 of 1: Ribose-5-phosphate isomerase A, gene rpiA (ABSDF2055), UniProt B0VQK6, EC 5.3.1.6
  aldehydo-D-ribose 5-phosphate = D-ribulose 5-phosphate [RHEA:14657]
  Evidence for the pathway: by sequence model
